KRTAP6-1 (Homo sapiens): relations recorded in Comparative Toxicogenomics Database
Pathway Commons computed the links between genes from records about chemicals. Many just mean that two genes share a chemical or a treatment in the cited papers.

KRTAP6-1 is affected by CGP 52608 [PMID 28238834]; Resveratrol [PMID 23557933]; aflatoxin B1 [PMID 27153756]; atrazine [PMID 22378314].
KRTAP6-1 is in a complex with RORA.